Schematic picture proposing that OXY modulates the IL-1Beta-stimulated inflammatory response
Oxyresveratrol Inhibits IL-1β-Induced Inflammation via Suppressing AKT and ERK1/2 Activation in Human Microglia, HMC3. Phateep Hankittichai, et al. Int J Mol Sci. 2020 Sep;21(17):6054. PMC7504001, Figure 10

Schematic picture proposing that OXY modulates the IL-1β-stimulated inflammatory response. OXY drastically suppresses the activation PI3K/AKT/p70S6K signal transduction pathway, but mildly inhibits the ERK1/2 MAPK signaling, resulting in the downregulation of pro-inflammatory cytokine and chemokine production in response to IL-1β induction.

Candidate Homo sapiens genes, from OCR of the figure and alias matching: IRAK1, IRAK4, TRAF6
